Ortholog: olfactory receptor
KEGG ortholog K04257
Symbol: OLFR

[Pathways]
* Olfactory transduction (map04740)

[Functional classification]
* KEGG Orthology (KO) > Brite Hierarchies > Protein families: signaling and cellular processes > G protein-coupled receptors
* G protein-coupled receptors > Others > Chemoreception > Olfactory

[Genes in model organisms]
* Homo sapiens (human): 102723532, OR4N4C, OR5I1, 107987545, 112268384, OR4M2B, OR52E2, OR52J3, OR51L1, OR51A7, OR51S1, OR51F2, OR52R1, OR4C46, OR4X2, OR4B1, OR52M1, OR52K2, OR5P2, OR5P3, OR8I2, OR2D3, OR2D2, OR52W1, OR56A4, OR56A1, OR2AP1, OR10P1, OR10AD1, OR10A7, OR4K14, OR4L1, OR11H6, OR4D2, 124906935, OR7D4, OR7G1, OR1M1, OR1I1, OR10H4, OR2M5, OR2M3, OR2T12, OR14C36, OR2T34, OR2T10, OR2T4, OR2T11, OR10J5, OR2AJ1, OR2B11, OR10T2, OR6P1, OR10X1, OR10Z1, OR6K6, OR6N1, 128966576, 128966580, OR9A4, OR2Y1, OR9A2, OR2A14, OR6B1, OR2F2, OR13C5, OR13C8, OR13C3, OR13C4, OR13F1, OR1L8, OR1N2, OR1N1, OR52B4, OR52I2, OR51E1, OR10A5, OR2AG1, OR6B3, OR1Q1, OR7D2, OR56B4, OR8U1, OR4C16, OR4C11, OR4S2, OR4C6, OR5D14, OR5L1, OR5D18, OR5AS1, OR8K5, OR5T2, OR8H1, OR8K3, OR8J1, OR8U3, OR5M3, OR5M8, OR5M11, OR5AR1, OR8B12, OR8G5, OR10G8, OR10G9, OR10S1, OR6T1, OR4D5, OR6Q1, OR9I1, OR9Q1, OR9Q2, OR1S2, OR1S1, OR10Q1, OR5B17, OR5B21, OR5A2, OR5A1, OR4D6, OR4D11, OR52A1, OR6C74, OR6C3, OR2T6, OR1L4, OR52B2, OR4C3, OR4S1, OR51F1, OR1C1, OR1A2, OR2F1, OR2B6, OR1J4, OR2M4, OR2L2, OR2K2, OR7A17, OR5L2, OR5K1, OR5H1, OR10J1, OR8B8, OR8G1, OR10A3, OR10D3, OR12D2, OR12D1, OR11A1, OR10H3, OR10G3, OR10G2, OR10H2, OR10H1, OR8B2, OR7E24, OR7C2, OR7A5, OR7C1, OR4F3, OR4E2, OR4E1, OR4D1, OR2W1, OR2V1, OR2T1, OR2J2, OR2H1, OR1L3, OR1L1, OR1J2, OR51B5, OR10AG1, OR5J2, OR4C13, OR4C12, OR51V1, OR8D1, OR8D2, OR8B4, OR9G4, OR10A4, OR6C6, OR4K3, OR4N4, OR2Z1, OR10H5, OR2L13, OR14A16, OR2V2, OR13C9, OR13D1, OR8D4, OR5F1, OR5AP2, OR52L1, OR2AG2, OR52B6, OR2AT4, OR10A2, OR6C2, OR6C4, OR8S1, OR6S1, OR6F1, OR14K1, OR2W3, OR2T8, OR2T3, OR10R2, OR2T29, OR6V1, OR2A12, OR2A1, OR1J1, OR1B1, OR13H1, OR56B1, OR8G3, OR14A2, OR6B2, OR52K1, OR52I1, OR51D1, OR52A5, OR51B6, OR51M1, OR51Q1, OR51I1, OR51I2, OR52D1, OR52H1, OR52N4, OR56B2, OR52N5, OR52N2, OR52E6, OR52E8, OR52E4, OR52E5, OR56A3, OR56A5, OR10A6, OR4X1, OR5D13, OR5D16, OR5W2, OR8H2, OR8H3, OR5T3, OR5T1, OR8K1, OR5M9, OR5M10, OR5M1, OR9G1, OR5AK2, OR5B2, OR5B12, OR5AN1, OR4D10, OR4D9, OR10V1, OR6X1, OR6M1, OR10G4, OR10G7, OR8B3, OR8A1, OR5BS1, OR6C1, OR6C75, OR6C76, OR6C70, OR4N2, OR4K2, OR4Q2, OR4K13, OR4K17, OR4N5, OR11G2, OR11H7, OR11H4, OR5AU1, OR4M2, OR4F6, OR4F15, OR7G2, OR7G3, OR7A10, OR10K2, OR10K1, OR6Y1, OR6K3, OR10J4, OR11L1, OR2L8, OR2AK2, OR2L3, OR2M2, OR2T33, OR2M7, OR2G6, OR10AC1, OR2A25, OR13J1, OR13C2, OR1L6, OR5C1, OR1K1, OR2A5, OR2A7, OR51C1, OR51T1, OR51A4, OR51A2, OR2T2, OR2T5, OR14I1, OR5K2, OR2A42, OR2T27, OR2T35, OR4A47, OR4C45, OR5H14, OR5H15, OR5K3, OR5K4, OR6C65, OR6C68, OR11H12, OR4F21, OR5B3, OR9K2, OR4Q3, OR4M1, OR13G1, OR2B3, OR2J1, OR2J3, OR14J1, OR10C1, OR2A2, OR1D2, OR1F1, OR2C1, OR3A1, OR3A2, OR8U8, OR8U9, OR9G9, OR2S2, OR1D4, OR2B8, OR4F29, OR13A1, OR5H6, OR52E1, OR5H2, OR4K5, OR2H2, OR51G1, OR11H2, OR51B4, OR51B2, OR4C5, OR52N1, OR5AL1, OR10G6, OR4F5, OR2A4, OR4K1, OR6J1, OR5AC2, OR11H1, OR4F17, OR4K15, OR8J3, OR8J2, OR52P1, OR51G2, OR51E2, OR4P4, OR4C15, OR4A5, OR4A16, OR4A15, OR10W1, OR2AE1, OR4F16, OR9H1, OR6N2, OR6K2, OR2T7, OR2L5, OR2G3, OR2G2, OR2C3, OR5V1, OR2B2, OR12D3, OR1A1, OR1D5, OR1E1, OR1E2, OR1G1, OR3A3, OR6A2, OR5D3, OR1R1
* Mus musculus (house mouse): Or10h1b, Or10h1, Or13c7c, Or52e19, Or4x18, Or10u4, Or10h5, Or2t49, Or8g22, Gm10310, Or5w22, Or5d18, Or5d47, Or51e2, Or2n1e, Or2y1b, Or2a7, Or2c1, Or10j5, Or10a4, Or7e178, Or7a40, Or6a2, Or1e17, Or1m1, Or8c9, Or8d1, Or1j1, Or2z2, Or2t1, Or4b1d, Or51a39, Or2w1, Or8g20, Or13a17, Or13a18, Or2a57, Or4c58, Or6e1, Or6z7, Or1j21, Or1ad8, Or8u8, Or1x2, Or2v1, Or7a41, Or7e165, Or1p1, Or13a27, Or13a28, Or13p10, Or51b6, Or51b17, Or51b4, Or52z1, Or52a5, Or52a5b, Or7a42, Or10p22, Or1e25, Or2d3, Or2y8, Or2ak7, Or2b6, Or11g27, Or12k5, Or1l4b, Or5t17, Or4k77, Or52m2, Or6b9, Or8g33, Or10d1b, Or1af1, Or11q2, Or5o1, Or7r1, Or56a4, Or4k42, Or6c204, Or4x15, Or6c203, Or6c2b, Or7a39, Or7g20, Or10ag54, Or8k28, Or5ac23, Or2bd2, Or1i2, Or11g2, Or8b38, Or2w25, Or4a67, Or2y1c, Or2h15, Or9s13, Or10ab4, Or2ab1, Or7d11, Or5g23, Or5m12, Or8h6, Or2ag20, Or10d5b, Or14a256, Or14a257, Or14c40, Or14j4, Or4q3, Or52e8, Or8c14, Or8g30, Or5t18, Or56b2j, Or9g20, Or5m8, Or2t44, Or5p5, Or1p1b, Or4c15b, Or8g29, Or55b4, Or14c43, Or2w3b, Or2av9, Or8k39, Or4k41, Or5m11, Or4p4, Or10q3, Or12j2, Or5al1, Or1e20, Or8s16, Or55b3, Or51k7, Or5al5, Or5ak4, Or4f14b, Or14c44, Or8g18, Or5bb10, Or2b11, Or7e166, Or2y12, Or5h25, Olfr207, Or8k21, Or52ab7, Or11n2, Or4k37, Or4f52, Or4a76, Or6c6, Or8b37, Or10g3b, Or2f1, Or13m2, Or6d12, Or6d13, Or4f62, Or4f14, Or4c15, Or4c119, Or2y1, Or8b42, Or8c18, Or5h23, Or5ac16, Or4k1, Or5p61, Or5p63, Or8g32, Or2h1b, Or2h2b, Or5p75, Or6b13, Or12j4, Or4c99, Or4p20, Or2ak4, Or5af1, Or2b2, Or6c6c, Or6c5c, Or7e171, Or7g12, Or7g19, Or5g24, Or8g4, Or10d4, Or14n1, Or14a258, Or14j8, Or10al3, Or14j9, Or9q1, Or10w1, Or5w14, Or5w19, Or12e14, Or5d14, Or10ag55, Or10ag59, Or11h23, Or5an1b, Or5b109, Or5b111, Or5b118, Or5b100, Or1p4, Olfr426, Or52ab2, Or10a49, Or52s1b, Or2d3c, Or52e8b, Or6c7, Or6c66b, Or9i1b, Or1d2, Or5m11b, Or4d10, Or52s6, Or2aj4, Or10ak9, Or52l1, Or56b1b, Or8g52, Or5ak20, Or4p21, Or51f1, Or2d3b, Or4c117, Or5k16, Or2ag17, Or1p1c, Or1e28, Or8b52, Or7g23, Olfr255, Or56a42, Or51v8, Or5b114, Or8g31, Or13g1, Or2t43, Or4k50, Or13a23, Or13a24, Or4p7, Or4x12, Or4c3, Or2f2, Or1e1d, Or1e1b, Or1e27, Or52b6, Or10ak8, Or5p78, Or5m9, Or12d2, Or12e13, Or14c46, Or10b1, Or8b49, Or1e18, Or10v9, Or6b2b, Or52b4i, Or5b116, Or6c5, Or11g25, Or8k37, Or1e31, Or10x1, Or4c107, Or8g35, Or5m9b, Or52e3, Or51a24, Or51a7, Or7g27, Or6c76b, Or9g10, Or4f60, Or4f57, Or10ak14, Or2t46, Or2g25, Or11h4b, Or10ak11, Or10u3, Or10k2, Or10g1b, Or8d23, Or2a5, Or4f58, Or13l2, Or2o1, Or9s27, Or4k5, Or10d4b, Or8s8, Or8s5, Or7g28, Or1f12, Or6c68, Or6c211, Or10g6, Or14j3, Or10al6, Or14j2, Or14j1, Or5b122, Or1aa2, Or5w18, Or5d39, Or2a12, Or2a52, Or10ag53, Or11h7, Or11h6, Or9k7, Or5b119, Or5b107, Or5b24, Or13p8, Or6k2, Or10a3, Or5p73, Or7c70, Or10ak13, Or5p68, Or5p81, Or56b1, Or8b8, Or52s19, Or4k15c, Or4k15b, Or6c8, Or4k15, Or12e10, Or5h18, Or5h19, Or4c124, Or6c76, Or52m1, Or8g26, Or10al7, Or5v1, Or51a10, Or10d3, Or8g34, Or2n1c, Or4x13, Or10ak16, Or8c15, Or2v2, Or1ab2, Or7d10, Or4c12, Or4x6, Or4x11, Or10q12, Or10q1b, Or1e1f, Or1e30, Or12e9, Or5w10, Or10ag2, Or5w1b, Or2ag2, Or51k2, Or52w1, Or2at1, Or2l13b, Or52e4, Or51f23, Or51t4, Or51d1, Or4f59, Or4k6, Or5p70, Or5t9, Or5t5, Or10d5j, Or12k8, Or2a20, Or5b98, Or10ab5, Or4a80, Or5c1, Or8b3b, Or11l3, Or14j6, Or6c88, Or52u1, Or52s1, Or4g17, Or9a7, Or9a4, Or6z6, Or5bw2, Or5bh3, Or8k24, Or2t6, Or4g16, Or4f54, Or4f53, Or4k35, Or5h22, Or13ae2, Or10ak7, Or4g7, Or4f56, Or4f7, Or4k45, Or4f4b, Or8k41, Or8k30, Or8k32, Or8k27, Or8k33, Or10v1, Or4d2b, Or4d1, Or4d2, Or5an9, Or5ae2, Or5ae1, Or8b9, Or8b35, Or8b36, Or8b39, Or8b101, Or5p51, Or5p50, Or5au1, Or2aa1, Or11g26, Or10g1, Or10g3, Or5ak24, Or5ak25, Or5ak23, Or5g29, Or5g27, Or8g24, Or8g23, Or8g51, Or8d1b, Or10d1c, Or1e23, Or2r11, Or2q1, Or6d15, Or4f15, Or4f47, Or4f6, Or4f61, Or2m12, Or2ag1b, Or2ag12, Or4c1, Or4a69, Or2h2c, Or8s10, Or4c104, Or4c110, Or4c29, Or4c105, Or4c106, Or4a66, Or1o11, Or2m13, Or2y16, Or2y1e, Or2y11, Or2y1f, Or2y1g, Or2y14, Or2y15, Or4c126, Or4a81, Or2h2, Or2h1, Or8c13, Olfr899, Or8c19, Or8b41, Or8b40, Olfr197, Or5h17, Or5ac21, Or2g7, Or2j3, Or11i1, Or9s15, Or9s14, Or4l15, Or4k2, Or4n5, Or5p54, Or5p62, Or5p67, Or5p66, Or5p60, Or2ak6, Or2ak5, Or2t47, Or10d4c, Or10n1, Or8g28, Or8g27, Or10d1, Or11m3, Or1o3, Or1o1, Or1o2, Or10c1, Or11a4, Or1o4, Or1x6, Or6f2, Or12j3, Or12j5, Or7g34, Or7g31, Or7g35, Or7g29, Or7e168, Or7g30, Or7e169, Or4c31, Or4c100, Or5d40, Or5d41, Or2b28, Or2ad1, Or2p2, Or5af2, Or9e1, Or2t45, Or2z9, Or2w2, Or2w6, Or2b2b, Or6c207, Or6c205, Or6c202, Or6c210, Or6c1b, Or6c69b, Or6c3, Or6c215, Or6c213, Or6c3b, Or6c212, Or6c66, Or7e175, Or7e173, Or7e174, Or7e176, Or7e177, Or7e170, Or7g21, Or7g22, Or7g18, Or7g25, Or9g3, Or9g8, Or9g4, Or9g4b, Or5g9, Or5g25, Or5b104, Or9a2, Or5al7, Or5m3b, Or5m3, Or5ap2, Or5ap2b, Or8k1, Or5m13b, Or2ah1, Or5m10, Or5m5, Or5m10b, Or8k38, Or5t16, Or5t7, Or5as1, Or8h10, Or2ag19, Or13n4, Or2ag13, Or2ag15, Or2ag18, Or2d4, Or2ag16, Or2d36, Or7g16, Or13d1, Or4d5, Or8g50, Or8g55, Or8g37, Or8g53, Or8g2, Or8g2b, Or6x1, Or14a259, Or14a260, Or14c45, Or6aa1, Or14c39, Or6f1, Or12k7, Or1q1, Or1ak2, Or1l8, Or1j4, Or1j15, Or10al5, Or2g1, Or10al4, Or14j10, Or9i2, Or9i16, Or5b124, Or5b123, Or5w17, Or5w8, Or5w15, Or5w20, Or5d37, Or5w16, Or5d16, Or5d36, Or9m2, Or5i1, Or9m1, Or5d20, Or9m1b, Or5d38, Or10j2, Or2a51, Or2a14, Or2a54, Or2a56, Or5w11, Or5w13, Or5w12, Or12e1, Or1l4, Or4n4b, Or4m1, Or4n4, Or11j4, Or11g7, Or11g1, Or11g24, Or6c217, Or6c69c, Or6c69, Or9r3, Or9r7, Or6c33, Or9k2b, Or9k2, Or4d6, Or4z4, Or4d11, Or4d10b, Or5a1, Or5a3, Or5an6, Or5an1, Or5an11, Or5an10, Or5an1c, Or5b106, Or5b117, Or5b113, Or5b102, Or5b108, Or5b112, Or5b3, Or5b120, Or5b94, Or5b95, Or5b12b, Or5b101, Or5b12, Or5b21, Or5b97, Or5b96, Or5b99, Or3a1b, Or3a1, Or3a1c, Or3a1d, Or1r1, Or1a1b, Or13p4, Or10x4, Or10z1, Or10aa3, Or10aa1, Or6n2, Or6k8, Or6k4, Or6n1, Or5e1, Or10a3m, Or10a3b, Or10a48, Or51aa5, Or6c35, Or6c208, Or5t15, Or52ab4, Or5p64, Or5p58, Or5p6, Or5p59, Or5p1, Or5p69, Or5p72, Or5p76, Or9q2, Or4f14d, Or5p79, Or2w4, Or8g36, Or8g21, Or8g17, Or56b2, Or8b12b, Or56b35, Or52h1, Or5j1, Or4c103, Or52i2, Or52p2, Or52ae7, Or51f1d, Or52e5, Or6d14, Or52e15, Or6p1, Or9g19, Or10j7, Or10j27, Or5aq6, Or8i2, Or8h9, Or5aq1, Or5aq7, Or5d46, Or4c102, Or5p80, Or5p52, Or5p53, Or6c74, Or6c219, Or4p8, Or5h26, Or2d2, Or8b55, Or8b54, Or8b51, Or8b1d, Or8b50, Or8b53, Or4a72, Or4c123, Or4a39, Or4a75, Or4a73, Or4b12, Or4c52, Or6c216, Or9i14, Or9i1, Or8b4, Or8b1b, Or8b43, Or8b1, Or8b1c, Or8b44, Or8c8, Or2n1d, Or4a68, Or4d10c, Or8b48, Or8b46, Or51v14, Or52h9, Or52n3, Or8d2b, Or8b56, Or5l13, Or4c113, Or9s18, Or52ac1, Or52ae9, Or51i1, Or4p22, Or13c3, Or7d9, Or8g54, Or8b57, Or10d5, Or8g19, Or2n1b, Or2n1, Or12d13, Or12d12, Or12d17, Or8w1, Or12e7, Or10ag60, Or13c25, Or55b10, Or52z12, Or8h7, Or5aq1b, Or8h8, Or8k3b, Or8k40, Or5d35, Or5l14, Or14c41, Or13p5, Or13p3, Or10s1, Or8d4, Or10n7, Or13c9, Or13f5, Or7c19, Or1f19, Or10p21, Or6c201, Or6c38, Or5ak22, Or8k16, Or2y3, Or8c16, Or8b3, Or8c20, Olfr908, Or8b47, Olfr900, Or8c17, Or2t26, Or2t48, Or10j3, Or10j3b, Or8b12, Or8b12c, Or4k49, Or4k44, Or4k48, Or4k51, Or4k47, Or4k52, Or14j5, Or4c120, Or4c118, Or4c111, Or4c11, Or4c11b, Or4c11c, Or4c109, Or4c108, Or4c114, Or4c115, Or4c112, Or4c116, Or7h8, Or7g32, Or7g33, Or4k38, Or4k36, Or1ad6, Or1ad1, Or13a1, Or6z1, Or6z3, Or6z5, Or4p18, Or4p19, Or4c101, Or2k2, Or1e16, Or1e1c, Or1e1, Or5p55, Or5p4, Or5p56, Or6c209, Or6c65, Or6c214, Or6c2, Or10p1, Or6c1, Or6c75, Or2l5, Or10v5, Or10h28, Or1j17, Or1n2, Or1j20, Or1n1b, Or1n1, Or1j18, Or1j19, Or1j16, Or1j10, Or1j14, Or1j11, Or1j13, Or1j12, Or6ae1, Or2j6, Or13a22, Or13a19, Or2aj5, Or2aj6, Or51m1, Or13a20, Or13a25, Or13a26, Or4a77, Or4a74, Or4c121, Or4a70, Or4a71, Or4a2, Or4c122, Or4c125, Or4a15, Or4c127, Or4b1c, Or4c12b, Or4c10, Or4x5, Or4b1b, Or4c35, Or4c10b, Or4a47, Or4b1, Or2f1b, Or2r3, Or2a25, Or1s2, Or10q1, Or5ac24, Or5ac22, Olfr176, Or5ac19, Or5ac20, Or5k14, Or5k15, Or5k3, Or5k17, Or5k1, Or5k1b, Or5k8, Or3a10, Or3a4, Or1e35, Or1e32, Or1e34, Or1e33, Or1e29, Or5j3, Or8u9, Or8k3, Or8u3, Or8k17, Or5ar1, Or8k18, Or8j3, Or8k23, Or8k22, Or8k25, Or8k53, Or1e22, Or1e26, Or1e19, Or1e21, Or13a21, Or10ag58, Or12e8, Or5w1, Or10ag57, Or2ag1, Or10a2, Or10a5, Or6b6, Or8s2, Or9s23, Or6b2, Or6b3, Or7a35, Or7a37, Or52n5, Or56a3, Or56a5, Or52ad1, Or52z13, Or52h7, Or52n4, Or52n20, Or1b1, Or52e2, Or52r1b, Or52r1c, Or52h2, Or52d1, Or52n2c, Or52n2b, Or52b2, Or2b4, Or2at4, Or6b1, Or2y17, Or2y1d, Or7g17, Or2l13, Or52x1, Or52e19b, Or7a36, Or51i2, Or52p1, Or52z14, Or51a42, Or8j3c, Or52b4, Or51ah3, Or51ag1, Or51af1, Or52a33, Or51k1, Or51s1, Or51f23c, Or51f1e, Or52r1, Or51h5, Or51p1, Or51f2, Or51f5, Or51e1, Or51l14, Or52e7, Or52n2, Or51l4, Or51ac3, Or51ab3, Or52b3, Or52k2, Or51h1, Or51r1, Or10g7, Or10g9b, Or8d6, Or10g9, Or51g2, Or51a8, Or51a5, Or51a25, Or51f23b, Or51a6, Or51g1, Or51q1, Or51ai2, Or51q1c, Or51a43, Or51b6b, Or52n4b, Or2r2, Or4a78, Or4l1, Or2t29, Or8u10, Or52a24, Or56b34, Or6k14, Or7a38, Or6c70, Or10am5, Or5g26, Or2y6, Or4k40, Or10a3n, Or13c7, Or13c7b, Or13c7e, Or13c7d, Or4s2b, Or14j7, Or52e18, Or2d2b, Or6k6, Olfr100, Or10al2, Or5h24-ps1, Or5ac17, Or5ac25, Or8c10, Or8c11, Olfr257, Or2z8, Or1a1, Or52j3, Or56a3b, Or6s1, Or6c206, Or8d2, Or5al6, Or8k20, Or8j3b, Or8k36, Or10ag52, Or10ag56, Or5d43, Or4p23, Or4a79, Or2b7, Or2y10, Or2y13, Or5b121, Or2w3, Or5bs2, Or14c42, Or4p4b, Or4s2, Or51l1, Or8k35, Olfr242, Or8a1, Or4b13, Or5ac15, Or4a27, Or10ak12, Or52a20, Or6c8b, Or6c6b, Or10ad1c, Or5v1b, Or7c74, Or5d3, Or4k39, Or51aa2, Or6c5b, Or6y1, Or10ac1, Or52d13, Or13e8, Or13j1, Or11h4, Or52b1, Or5p57, Or52d3, Or8b12i, Or4e5, Or4e1, Or4e2, Or4c3d, Or4f17, Or8k31, Or5p5c-ps1, Or10ad1b, Or10ad1, Or1j8, Or5b105, Or5b110, Or2ag2b, Or52n1, Or56b6, Or8a1b
* Caenorhabditis elegans (nematode): F55D10.4
* Rattus norvegicus (rat): Or7e177, Or13a19, Or7h8, Or52a20l1, Or8g37, Or5p81b, Or5d14l1, Or10h28, Or4c10, Or6c202, Or7e173b, 100912028, Or13c3b, Or2w1c, 102554388, 102555599, Or6all1, Or2t43, Or2bd2, Or5b109, 103691839, Or11g26, Or6c203b, 108351823, 120093079, 120093759, Or10p1l1, 120093836, 120094362, 120094365, 120094366, Or10g6, Or1f29l1, 120095328, 120095566, Or51a25bl1, 120098956, 120101432, 120101452, 120101681, 134484036, 134484821, 134484903, 134484904, 134486299, Olr846-ps1, Olr59, Or2z2, Or8g23, Olr1271, Or1f45, Or6f2, Or7a38c, Or1f29, Or1f21b, Or1f20b, Or1f20e, Or1f19f, Or1f34, Or1f33, Or1f26, Or1f19, Or1f28, Or2v2c, Or2v2, Or2v1, Or2y1e, Or2y1g, Or2y13, Or2y11, Or1x2, Or1ad8, Or2t47d, Or2t48d, Or2t48, Or2t48e, Or2t47, Olr1428, Or11l3, Or2ak6e, Or2ak4, Or2ak6c, Or2ak6, Or2ak5d, Or2ak4e, Or2ak5, Olr1454, Or5af1, Or9e1b, Or2aa1, Or1e1, Or1e1c, Or1e16, Or1e22, Or1e23, Or1e28, Or1e32, Or1e33, Olr1505, Or1r1, Or3a1f, Or3a1e, Or1a1, Or1a1b, Or3a1, Or1d2, Or1p1, Or4d2b, Or4d2, Or2m12, Or2l13, Or2l13c, Or2aj4, Olr1564, Olr1563, Or5k14, Or5k8, Or5k16, Or5h17c, Or5h17, Or5h24b, Olr1537, Or5h27, Or10p22, Or6c2b, Or6c201, Or6c203c, Or6c206, Olr920, Or6c203, Or6c203l1, Olr908, Or6c35, Or6c6i, Or6c208, Or6c1h, Or6c2, Or6c88, Or9k7, Or9k2b, Or6c33, Or10u3, Or6c215, Or6c69, Or6c216, Olr1052, Or6c214, Olr1049, Or6c69d, Olr1024, Or6c211, Or10p1, Or6c7, Olr1057, Olr936, Olr943, Olr947, Or6c212, Olr951, Olr952, Or6c69b, Or6c68, Or6c6b, Or6c213c, Or10j27, Or10j3, Or10j3b, Or10aa1, Or6n2, Or6n1, Or6k6, Or6k4, Or10x1, Or6p1, Or2t35, Or4n5, Or4k15c, Or4k15, Or4k5, Or4k2, Olr1610, Or4n4, Or4m1, Or11g2, Or11h6, Or10g3, Or10g1b, Or4e1, Or4e5, Or6e1, Or14p1, Or2w2, Or2ad1, Or2w1, Or7c19, Olr387, Or10am5, Or6z1, Olr5, Or6z3, Or5ae1, Or6f1, Or6aa1b, Or14n1, Or14c43, Or14c39b, Olr35, Or52m1, Or52m2, Or52k2, Or52p2, Or52b4, Or55b10, Or55b4, Or51a39, Or51f23c, Or52r1, Or51s1, Or51a7b, Or51g1, Or52r1c, Or51l1, Or51p1, Or52e2, Or52j3b, Or52j3, Or52s1, Or52e3, Or52ab4, Or52ad1, Or52s19, Or52d13, Or52ae7b, Or52ae7, Or51af1, Or51ag1, Or51aa2, Or51ab3, Or51ah3, Or52z14, Or51v14, Or52ae8, Or51b6b, Or51v8, Or52ae8b, Or52a20, Or52ae9, Or52a5b, Or52z1, Or51b4, Or51b6, Or51k7, Or51q1, Or51q1e, Or51k1, Or51i2, Or51a10, Or52d1, Or52h1, Or52h7, Or52u1, Or52ac1, Or52p1, Or52n4, Or52n4c, Or52n4e, Or56b2k, Or52n4d, Or52n1, Or52n3, Or52n2, Or52n2e, Or52e18, Or52e8, Or52e15c, Or52e8b, Or52e7, Or52e5b, Or56a3b, Olr193, Or52l1, Or52x1, Or56b6b, Or52b1, Or2ag13, Or2ag16, Or2ag16b, Or2ag18, Or2ag2b, Or13n4, Or2ag19, Or2ag20, Or2ag1, Or2d3, Or2d3c, Or2d4, Or6b9, Or10a5, Or2d36b, Or10a2, Or10a4, Or2d2, Or2d36, Or5p5b, Or5p50, Or5p5, Or5p52, Or5p56, Or5p6, Or10ab4, Or5p4, Or5p6b, Or5p66b, Or5p60c, Or5p72, Or5p68, Or5p66, Or10a48, Or10a3, Or10a3c, Or5p76, Or5p81, Or5p69b, Or5p69, Or5p79, Or6b13, Or12j2, Or13a27, Or12j3, Or12j2b, Or13a19c, Or12j4, Or13a27b, Or12j5, Or13a18, Or13a18b, Or13a27e, Or13a26, Or4d11, Or4d10c, Or4z4, Or4d6, Or5a1, Or5bb12, Or5a21, Or5an9, Or5b95, Or5b12b, Or5b12, Or5b99, Or5b105, Or5b123b, Or5b124, Or10w3, Or10q12, Or1s2, Or9q2, Or9q1, Or9i16, Or9i14, Or9i2, Or9i1b, Or7r1, Olr385, Or2j3, Or2n1e, Or2n1g, Or2n1, Or2h15, Or2g7, Or14j3b, Or2g25, Or10al6, Or2g1, Or14j5b, Or14j5, Or14j5e, Or14j3d, Or1o11, Or1o11c, Or12d14b, Or5v1b, Or12d2, Or1o2, Or11a4, Or10c1, Or2h1, Or2h2, Or5ak22, Olr440, Or5ak24, Or5ak25, Or5g27, Or5g24, Or5g25, Or9g4, Or5g9, Or9g10, Or9g3, Or9g4b, Or9g20, Or2ah1, Or5ar1, Or5ap2b, Or5m10b, Or5m10, Or5m13b, Or5m11, Or5m8, Or5m3, Or8u10, Or8u3, Or5al5b, Or8j3, Or8k1, Or8k20, Or8k23, Or8j3b, Or8k30b, Or5t7, Or8k39, Or8k40, Or5t5, Or5t18, Or5t9, Or5t5b, Or8h7, Or8h10, Or8h10c, Or5j1, Or5aq1, Or5aq1b, Or12e1, Or10ag52, Or12e8, Or10ag57, Or8w1b, Or5w11, Or8w1, Or5i1, Or12e10, Or5w19, Or5w20, Or5l14b, Or5d14, Or5d20, Or5d41, Or5d40, Or4p7, Or4p20b, Or4p22, Or4c103, Olr655, Or4c104, Or4a66b, Or4c105, Or4c15, Or4c107, Or4c108b, Or4c109, Or4c112, Olr673, Or4c114, Or4c116, Or4c117, Or4a71, Or4c120, Or4c121, Or4c1, Or4a68, Olr703, Or4a77c, Or4a81, Or4c58, Or4c52, Or4c3e, Or4f53, Or4k35, Or4g16, Or4k37, Or4g7, Or4f4a, Or4k48, Or4k49, Or4k52, Or4k48b, Or4f57, Or4f6, Or4f61b, Or4f47, Or1j15b, Or1j16b, Or1j15, Or1j16, Or1j12b, Or1j13c, Or1j1, Or1j20, Or1n1b, Or1n2, Or1q1, Or12k7b, Or12k7, Or12k8, Or1b1, Or1l4, Or1af1, Or5c1, Or13d1, Or13c9, Or13c25, Or13c3, Or13c3f, Or13c3c, Or13c3g, Or13f5l1, Or13c7d, Or13j1, Or13e8, Or13p10, Or10ak7b, Or10ak7f, Or10ak13, Or10ak7, Olr990, Or13c7, Or13c7c, Olr1090, Olr1092, Or10h1d, Olr1088, Or1i2, Or7c70, Or7a38e, Or7a37, Or7a41, Olr1102, Or8s2, Or8s10, Or11m3, Or7g18, Or7g26, Or7g21, Or7g33c, Or7g26b, Or7g29, Or7g33, Or7g34b, Or7e169, Or8b12, Olr1198, Or8b35, Olr1214, Or8b101c, Or8c15b, Or8c16, Or8c18, Or8c19, Or8c10b, Or8b44b, Or8c11, Or8b3, Or8b1b, Or8b1c, Or8b1, Or8b44, Or8b46, Or8b50, Or8b1d, Or8b53, Or8b55, Or8b56, Or10d1g, Or8g34, Or8g26, Or8g35b, Or8g35, Or8g20, Or8g36, Or10d3, Or10d4b, Or10d4c, Or10n7, Or10d1b, Or8g52b, Or8g50, Or8g37c, Or8g2c, Or10d5jl, Or8g37b, Or10d5, Or10d5b, Or10g9, Or10g9b, Or10s1, Or4d5, Or8d4, Or6x1, Or6b2b, Or9s27, Olr1096, Or6c69e, Or6c6h, Or8b101d, Or6c35f, Or5o1, Or11n2, Or5bh3, Or1aa2, Or2c1, Or1f20d, Or1e35b, Or5ac21, Or6c8, Or6c33b, Or10j5, Or6k8, Or6k2, Or2t1, Or6s1, Or2at1, Or10v9b, Or10v1, Or5a3, Or10al7, Or14j3e, Or1o2b, Or10ag2, Or5l13, Or4a15b, Or4c35, Or13p9, Or1m1, Or8g20b, Or8g20e, Or10d1, Or9s23b, Or11g27, Or9r3c, Or1f32, Or1f30, Or2y15, Olr1433, Or5af1b, Olr1481, Olr1493, Or3a4, Or1f21c, Or5ac19, Or5h27b, Or5k3, Or2l5, Or10j7, Or2t6, Or4e2, Or2w6, Or10k2, Or6al1, Or6z7, Or13g1, Or51r1, Or51e1, Or51a7, Or51g2, Or51f1f, Or52s1b, Or52e19, Or51i1, Or51a42, Or52h9, Or52d3, Or56b1, Or56a5, Or52b2, Or2ag2, Olr220, Or6b6, Or6ae1, Or13a26c, Or5b107, Or14j1, Or13l2, Or1j13b, Or1j10, Or8u9, Or8h7b, Or8h10b, Or8i2, Or5aq6, Or5aq7, Or5w1, Or5w12, Or4c15b, Or4a70, Or4a77e, Or4c10b, Or4c12, Or4c3, Or4x6, Or4b1, Or4b13b, Or4b1c, Or4f7, Or4f14d, Or13c7b, Or2k2, Or13p4, Or13p3, Or13p5, Or6c38, Or6c202e, Or6c35d, Or10u3b, Or6c76b, Or6c214b, Or6c213f, Or6c208b, Or9k2, Or7a38b, Or10h1, Olr1093, Or7h7b, Or8c20, Or8g51, Or8g30, Or8g28, Or8g2, Or4f60, Or4f6b, Or4f14e, Or4f59, Or4f58, Or4f15, Or4f14f, Or4f56, Or4f7c, Or4k51, Or4k50, Or4k45, Or4g17, Or4k77, Or4f53b, Or4b1d, Or4x11c, Or4x11, Or4c127, Olr726, Or4a77d, Olr716, Or4a77, Or4a78, Or4a77b, Or4a69, Or4a2, Or4c124b, Or4c123, Or4p18b, Or4c117b, Or4c112b, Or4c110, Or4c108, Or4c11, Or4a66, Or4c105b, Or4a66c, Or4c103b, Or4s2, Or4p4, Or4c102, Or4c129, Or4c31e, Or4p22e, Or4c31b, Or4p22d, Or4c31, Or4p20, Or4c99, Olr623, Olr621, Or5w8b, Or5d37, Or5d47, Or12e13b, Or5w18, Or5w17, Or5w16, Or5w15, Or5w13b, Or5w14, Or5w22, Or12e7, Or10ag59b, Or10ag58, Or12e9, Or10ag54b, Olr551, Or8h11, Or5t16, Or8h9, Or8h6, Or5t9b, Or8k33, Or8k32, Or8k31, Or8k25, Or8k24, Or8k3, Or8u8, Or5al7, Or5al1, Or5m9, Or9g19, Or5ak4, Or14c39, Or14a257c, Or14a257b, Or14c40, Or14a257d, Or14a258, Or14a260, Or9r3b, Or6c219, Or6c75, Or6c207, Or6c66b, Or6c70, Or6c6f, Olr906, Or6c63, Or7a39, Or7a38, Or7a38d, Or7a35, Olr1523, Olr1520, Or1e1e, Or1e31, Or1e25, Or1e27b, Or1e27, Or1e26b, Or1e21b, Olr1471, Or1e16d, Olr1469, Or1e18, Or5k17, Or5h17b, Or5h18, Or5h26b, Or5p76b, Or5p78, Or5p78c, Or5p53, Or13n4b, Or2ag17, Or52n1b, Or52n20, Or52h2, Or51q1d, Or51l4, Or52z13, Or52z12, Or52ae10, Or52ab2b, Or52ab2, Or52e51, Or51a41, Or51a25, Or51f5, Or9s13, Or9s14b, Or9s15, Or6b3, Or5b3, Or5b106, Or5b104b, Or5b102, Or5b100, Or5an6, Or5an10, Or5an1, Or4d10, Or13a25, Or13a27d, Or13a23, Or13a19b, Or6z5, Or9e1, Or5af1c, Or2t45, Or2t45b, Or2t44b, Or2ak4c, Or2ak6b, Or2ak5f, Or2ak5e, Or2ab1, Or2t29, Or2t47e, Or2av9, Or2av10, Or1x2d, Or1x2c, Or1x2b, Or1ad5, Or1ad6, Or2y1h, Or51b17, Or8b57, Or10d5j, Or8d6, Or8g4, Or8g52, Or10d4, Or10n1, Or8g36c, Or8g26c, Or8g18e, Or8g34b, Or8g17d, Or8g21, Or8b56g, Or8b54c, Or8b54b, Or8b51, Or8b49, Or8b46c, Or8b46d, Or8b47, Or8b45, Or8b51b, Or8b42, Or8b3c, Or8c16c, Or8b101, Or8b37, Or8b4, Or8b8, Or8b12c, Or8a1b, Or10ak7e, Or10ak14b, Or1l4b, Or12k5, Or1l8, Or1j4, Or1j19, Or1j12, Or1j13, Or1j22, Or1j8b, Or10g1, Or10g3c, Or5au1, Olr1633, Or11h4d, Or11h4c, Or11h23b, Or11g26b, Or11g24, Or11j4, Or2a57, Or2a51, Or2a7, Or2a14, Or2a25, Or2a5, Or6b1, Or13m2, Or2f2, Or2f1b, Or10ac1, Or2r3b, Or9a4, Or13c3e, Or6al2, Or1f31, Or1f21, Or7h7, Or7d9, Or7e174, Olr1177, Or7e173d, Or7e171, Or7d10, Or7e171d, Or7e166, Or7d12, Or7g35, Or7g34, Or7g32, Or7g31, Or7g30, Or7g23c, Or7g22, Or7g41, Or7g12, Or7g16, Or7g24, Or7g23, Or7g23b, Or14j15, Or14j10b, Or14j6, Or14j5c, Or2n1i, Or2n1k, Or2n1l, Or2n1n, Olr1675, Or2n1h, Or2h1b, Or2h2c, Or1o2e, Or12d2b, Or1o11b, Or1o1, Or13c7e, Or6d15b, Or6d15, Or6d14, Or6d12c, Or6d12b, Or6d13, Or6d13b, Or6d12, Or8s16, Or2aj4b, Or6y1, Or10x1b, Or10z1, Or6k14b, Or10aa3, Or11i1, Or4f61d, Or4f60b, Or4f14, Or4f7b, Or4k46, Or4k36, Or4x5, Or4a80, Or4c109b, Or4p8, Or5d41b, Or9m1b, Or5w13, Or10ag54, Olr520, Or8k27, Or8k22, Or8k16b, Or5ap2, Olr36, Or14a257, Or6aa1, Olr995, Or6c3d, Or7a36, Olr1500, Or1e20b, Or1e21, Or5h26, Or5p1, Or5p60b, Or52l1b, Or52e15, Or56b2b, Or51v8b, Or51ac3, Or9s14, Or5b21, Or13a18c, Or2t44, Olr1451, Or2ak5b, Or8g36b, Or8g18c, Or8g24, Or8b53b, Or8b43b, Or8c9, Or8c13, Or8b9, Or1ak2, Or1j21, Or11h4, Or4l1, Or4k6, Or2a20, Or2q1, Or2f1, Or2r3, Or1f27, Or1f19e, Or1f20, Olr1191, Or7e176, Or7d11, Or7e169c, Or7e171b, Or7g23e, Or7g20, Or7g25c, Or12d2c, Or6d13c, Or13a1, Or8s8, Or6k14, Or4k44, Or4c122, Or7a44, Or5p73, Or56b2, Or52k1, Or9i13, Or2t48b, Or11g1, Or2r11, Or7e173, Or2n1j, Or2p2, Or51f4, Or5k15, Or10a49, Or1ad1, Or8b43, Or1j14, Or4k1, Or7d11c, Olr1143, Or2ag19b, Or5b104, Or8b46b, Or2v2b, Or51f2, Or51a25b, Or51f1g, Or52s20, Or52s6, Or51l14, Or52a5, Or51b4b, Or51k2, Or52n2f, Or52n2b, Or52e15b, Or52e5, Or52e4, Or56b6, Or56b6c, Or2d2b, Or5p59, Or5p60d, Or13a27c, Or13a26b, Or5an1b, Or5b96, Or5b24, Or5b116b, Or5b116, Or5b123, Or10w1, Or10q1, Or5g28, Or5g29, Or10ag59, Or5as1, Or10ag52b, Or5aq1d, Or5aq7b, Or5w8, Or4p18, Or4p19, Or4c29, Or4c111, Or4c115, Or4c125, Or4a15, Or4a72, Or4a73, Or4a47, Or4f52, Or4k42b, Or10ak14, Or6c1, Or6c3, Or6c3b, Or6c74, Or9r3, Or8s5, Or7g89, Or7g25, Or8a1, Or8b101b, Or8c17, Or8c10, Or8b52, Or8b59, Or8g50b, Or6b2, Or2y1d, Or2y16, Or2y1c, Or2y1i, Or2y1, Or2y14, Or2y12, Olr1400, Or2b11, Or1p1e, Or5ac25, Or5ac24, Or5ac23, Or5ac23b, Or5ac22, Or5ac15, Or5h25b, Or5h25, Or5h25d, Or5h24, Olr1585, Or2b4, Or10al4c, Or10al4b, Or10al27, Or10al5b, Or14j3, Olr1720, Or1o2c, Or12d13, Or8b12d, Or9s23, Or9s18, Or12d14c, Or5g27b, Or5m13, Or5m5, Or12e14, Or4c31c, Or12d17, Olr1869, Or4q3, Or5p58, Olr271-ps1, Or12d14, Or4f4b, Or4f5, Olr765, Or13f5, Olr1877, Or2ak4f, Or51t1, Or4f62, Or9a2, Or2a52, Or1n1, Or2b2, Or2t26, Or6a2, Or10ak11, Or1e35, Or10j2, Or51f1, Or51h1, Or52i2, Or51d1, Or51h5, Or51h1l1, Or5ae2, Or2m13, Or8k16, Or13p8b, Or2n1el1, Or9m1l1, Or52w1, Or5d35, Or5d18, Or7g17, Or4p23, Or5b95l1, Or4c124, Or5p80, Or5b113, Or5b114, Or5b17, Or5e1, Or1e34, Or1e1d, Or1e1fl1, Or5d45, Or5d3, Or7c74, Or10ab5, Or7e176b, Or7e178, Or4f54

[Cross-references]
* GO: 0004984
* TC: 9.A.14.8
